iAPECO1_1312: genome-scale metabolic model of Escherichia coli APEC O1
A model in the BiGG Models knowledgebase.

The model has 2735 reactions, 1942 metabolites and 1312 genes. Metabolites by compartment: cytosol 1083, periplasm 474, extracellular space 385.

Subsystems (reactions, genes):
- Extracellular exchange: 384, 0
- Transport, Inner Membrane: 325, 233
- Transport, Outer Membrane Porin: 271, 6
- Glycerophospholipid Metabolism: 246, 24
- Cofactor and Prosthetic Group Biosynthesis: 228, 180
- Alternate Carbon Metabolism: 172, 149
- Nucleotide Salvage Pathway: 140, 77
- Cell Envelope Biosynthesis: 134, 53
- Inorganic Ion Transport and Metabolism: 118, 76
- Lipopolysaccharide Biosynthesis / Recycling: 56, 43
- Membrane Lipid Metabolism: 52, 15
- Oxidative Phosphorylation: 50, 93
- Transport, Outer Membrane: 46, 24
- Arginine and Proline Metabolism: 41, 39
- Murein Recycling: 37, 28
- Unassigned: 27, 33
- Purine and Pyrimidine Biosynthesis: 26, 22
- Reactions with no subsystem: 26, 30
- Tyrosine, Tryptophan, and Phenylalanine Metabolism: 23, 24
- tRNA Charging: 22, 23
- Glycolysis/Gluconeogenesis: 22, 32
- Transport Outer Membrane Porin: 20, 5
- Threonine and Lysine Metabolism: 19, 19
- Valine, Leucine, and Isoleucine Metabolism: 16, 15
- Murein Biosynthesis: 15, 10
- Transport: 15, 14
- Citric Acid Cycle: 14, 21
- Cysteine Metabolism: 14, 25
- Methionine Metabolism: 14, 13
- Glycine and Serine Metabolism: 14, 14
- Pentose Phosphate Pathway: 12, 13
- Pyruvate Metabolism: 11, 27
- Transport Inner Membrane: 10, 6
- Alanine and Aspartate Metabolism: 10, 13
- Histidine Metabolism: 10, 9
- Methylglyoxal Metabolism: 9, 8
- Nitrogen Metabolism: 9, 14
- Folate Metabolism: 9, 10
- Anaplerotic Reactions: 8, 10
- Lipopolysaccharide Biosynthesis,  Recycling: 8, 4
- Intracellular demand: 7, 0
- Transport; Inner Membrane: 7, 1
- Glutamate Metabolism: 6, 10
- Biomass and maintenance functions: 4, 1
- Glyoxylate Metabolism: 4, 4
- Exchange: 3, 3
- Lysine Metabolism: 3, 3
- Alternate Carbon source: 3, 5
- iron metabolism: 2, 2
- Lipopolysaccharide Biosynthesis Recycling: 2, 6
- penicillin breakdown: 2, 4
- Transport Outer Membrane: 1, 5
- Histidine metabolism: 1, 0
- purine metabolism: 1, 1
- Translation: 1, 1
- Tryptophan metabolism: 1, 1
- Tranpsort, Inner Membrane: 1, 1
- Benzoate degradation: 1, 1
- siderophore biosynthesis: 1, 1
- Aromatic Acid Breakdown: 1, 4

Biomass reaction E. coli biomass objective function (iJO1366) - WT - with 53.95 GAM estimate: 0.000223 10-Formyltetrahydrofolate [cytosol] + 0.000223 2-Demethylmenaquinol 8 [cytosol] + 2.5e-05 [2Fe-2S] iron-sulfur cluster [cytosol] + 0.000248 [4Fe-4S] iron-sulfur cluster [cytosol] + 0.000223 5-Methyltetrahydrofolate [cytosol] + 0.000279 Acetyl-CoA [cytosol] + 0.000223 Adenosylcobalamin [cytosol] + 0.499149 L-Alanine [cytosol] + 0.000223 S-Adenosyl-L-methionine [cytosol] + 0.28742 L-Arginine [cytosol] + 0.234232 L-Asparagine [cytosol] + 0.234232 L-Aspartate [cytosol] + 54.12 ATP [cytosol] + 0.000116 Bis-molybdopterin guanine dinucleotide [cytosol] + 2e-06 Biotin [cytosol] + 0.004952 Calcium [cytosol] + 0.000223 Chorismate [cytosol] + 0.004952 Chloride [cytosol] + 0.002944 Cardiolipin (tetrahexadecanoyl, n-C16:0) [periplasm] + 0.00229 Cardiolipin (tetrahexadec-9-enoyl, n-C16:1) [periplasm] + 0.00118 Cardiolipin (tetraoctadec-11-enoyl, n-C18:1) [periplasm] + 0.000168 Coenzyme A [cytosol] + 2.4e-05 Co2+ [cytosol] + 0.008151 Core oligosaccharide lipid A [extracellular space] + 0.129799 CTP [cytosol] + 0.000674 Copper [cytosol] + 0.088988 L-Cysteine [cytosol] + 0.024805 DATP [cytosol] + 0.025612 DCTP [cytosol] + 0.025612 DGTP [cytosol] + 0.024805 DTTP [cytosol] + 0.000223 Enterochelin [cytosol] + 0.000223 Flavin adenine dinucleotide oxidized [cytosol] + 0.006388 Fe2+ [cytosol] + 0.007428 Iron (Fe3+) [cytosol] + 0.255712 L-Glutamine [cytosol] + 0.255712 L-Glutamate [cytosol] + 0.595297 Glycine [cytosol] + 0.154187 Glycogen [cytosol] + 0.000223 Reduced glutathione [cytosol] + 0.209121 GTP [cytosol] + 48.7529 H2O [cytosol] + 0.000223 Heme O [cytosol] + 0.092056 L-Histidine [cytosol] + 0.282306 L-Isoleucine [cytosol] + 0.18569 Potassium [cytosol] + 0.437778 L-Leucine [cytosol] + 3e-06 Lipoate (protein bound) [cytosol] + 0.333448 L-Lysine [cytosol] + 3.1e-05 Malonyl CoA [cytosol] + 0.149336 L-Methionine [cytosol] + 0.008253 Magnesium [cytosol] + 0.000223 5,10-Methylenetetrahydrofolate [cytosol] + 0.000658 Manganese [cytosol] + 7e-06 Molybdate [cytosol] + 7e-06 Molybdopterin cytosine dinucleotide [cytosol] + 7e-06 Molybdopterin guanine dinucleotide [cytosol] + 0.000223 Menaquinol 8 [cytosol] + 0.001345 Two linked disacharide tripeptide murein units (uncrosslinked, middle of chain) [periplasm] + 0.000605 Two disacharide linked murein units, tripeptide crosslinked tetrapeptide (A2pm->D-ala) (middle of chain) [periplasm] + 0.005381 Two linked disacharide tetrapeptide murein units (uncrosslinked, middle of chain) [periplasm] + 0.005448 Two disacharide linked murein units, tetrapeptide corsslinked tetrapeptide (A2pm->D-ala) (middle of chain) [periplasm] + 0.000673 Three disacharide linked murein units (tetrapeptide crosslinked tetrapeptide (A2pm->D-ala) & tetrapeptide corsslinked tetrapeptide (A2pm->D-ala)) (middle of chain) [periplasm] + 0.001787 Nicotinamide adenine dinucleotide [cytosol] + 4.5e-05 Nicotinamide adenine dinucleotide - reduced [cytosol] + 0.000112 Nicotinamide adenine dinucleotide phosphate [cytosol] + 0.000335 Nicotinamide adenine dinucleotide phosphate - reduced [cytosol] + 0.012379 Ammonium [cytosol] + 0.000307 Nickel [cytosol] + 0.012366 Phosphatidylethanolamine (dihexadecanoyl, n-C16:0) [cytosol] + 0.031798 Phosphatidylethanolamine (dihexadecanoyl, n-C16:0) [periplasm] + 0.009618 Phosphatidylethanolamine (dihexadec-9enoyl, n-C16:1) [cytosol] + 0.024732 Phosphatidylethanolamine (dihexadec-9enoyl, n-C16:1) [periplasm] + 0.004957 Phosphatidylethanolamine (dioctadec-11-enoyl, n-C18:1) [cytosol] + 0.012747 Phosphatidylethanolamine (dioctadec-11-enoyl, n-C18:1) [periplasm] + 0.005707 Phosphatidylglycerol (dihexadecanoyl, n-C16:0) [cytosol] + 0.004892 Phosphatidylglycerol (dihexadecanoyl, n-C16:0) [periplasm] + 0.004439 Phosphatidylglycerol (dihexadec-9-enoyl, n-C16:1) [cytosol] + 0.003805 Phosphatidylglycerol (dihexadec-9-enoyl, n-C16:1) [periplasm] + 0.002288 Phosphatidylglycerol (dioctadec-11-enoyl, n-C18:1) [cytosol] + 0.001961 Phosphatidylglycerol (dioctadec-11-enoyl, n-C18:1) [periplasm] + 0.180021 L-Phenylalanine [cytosol] + 0.000223 Protoheme [cytosol] + 0.214798 L-Proline [cytosol] + 0.03327 Putrescine [cytosol] + 0.000223 Pyridoxal 5'-phosphate [cytosol] + 0.000223 Ubiquinol-8 [cytosol] + 0.000223 Riboflavin [cytosol] + 0.209684 L-Serine [cytosol] + 0.000223 Siroheme [cytosol] + 0.004126 Sulfate [cytosol] + 0.006744 Spermidine [cytosol] + 9.8e-05 Succinyl-CoA [cytosol] + 0.000223 5,6,7,8-Tetrahydrofolate [cytosol] + 0.000223 Thiamine diphosphate [cytosol] + 0.246506 L-Threonine [cytosol] + 0.055234 L-Tryptophan [cytosol] + 0.133993 L-Tyrosine [cytosol] + 5.5e-05 Undecaprenyl diphosphate [cytosol] + 0.140101 UTP [cytosol] + 0.411184 L-Valine [cytosol] + 0.000324 Zinc [cytosol] => 53.95 ADP [cytosol] + 53.95 H+ [cytosol] + 53.9459 Phosphate [cytosol] + 0.749831 Diphosphate [cytosol]

Biomass reaction E. coli biomass objective function (iJO1366) - core - with 53.95 GAM estimate: 0.000223 10-Formyltetrahydrofolate [cytosol] + 2.6e-05 [2Fe-2S] iron-sulfur cluster [cytosol] + 0.000223 2-Octaprenyl-6-hydroxyphenol [cytosol] + 0.00026 [4Fe-4S] iron-sulfur cluster [cytosol] + 0.513689 L-Alanine [cytosol] + 0.000223 S-Adenosyl-L-methionine [cytosol] + 0.295792 L-Arginine [cytosol] + 0.241055 L-Asparagine [cytosol] + 0.241055 L-Aspartate [cytosol] + 54.1248 ATP [cytosol] + 0.000122 Bis-molybdopterin guanine dinucleotide [cytosol] + 2e-06 Biotin [cytosol] + 0.005205 Calcium [cytosol] + 0.005205 Chloride [cytosol] + 0.000576 Coenzyme A [cytosol] + 2.5e-05 Co2+ [cytosol] + 0.133508 CTP [cytosol] + 0.000709 Copper [cytosol] + 0.09158 L-Cysteine [cytosol] + 0.026166 DATP [cytosol] + 0.027017 DCTP [cytosol] + 0.027017 DGTP [cytosol] + 0.026166 DTTP [cytosol] + 0.000223 Flavin adenine dinucleotide oxidized [cytosol] + 0.006715 Fe2+ [cytosol] + 0.007808 Iron (Fe3+) [cytosol] + 0.26316 L-Glutamine [cytosol] + 0.26316 L-Glutamate [cytosol] + 0.612638 Glycine [cytosol] + 0.215096 GTP [cytosol] + 48.6015 H2O [cytosol] + 0.094738 L-Histidine [cytosol] + 0.290529 L-Isoleucine [cytosol] + 0.195193 Potassium [cytosol] + 0.019456 KDO(2)-lipid IV(A) [extracellular space] + 0.450531 L-Leucine [cytosol] + 0.343161 L-Lysine [cytosol] + 0.153686 L-Methionine [cytosol] + 0.008675 Magnesium [cytosol] + 0.000223 5,10-Methylenetetrahydrofolate [cytosol] + 0.000691 Manganese [cytosol] + 7e-06 Molybdate [cytosol] + 0.013894 Two disacharide linked murein units, pentapeptide crosslinked tetrapeptide (A2pm->D-ala) (middle of chain) [periplasm] + 0.001831 Nicotinamide adenine dinucleotide [cytosol] + 0.000447 Nicotinamide adenine dinucleotide phosphate [cytosol] + 0.013013 Ammonium [cytosol] + 0.000323 Nickel [cytosol] + 0.017868 Phosphatidylethanolamine (dihexadecanoyl, n-C16:0) [cytosol] + 0.045946 Phosphatidylethanolamine (dihexadecanoyl, n-C16:0) [periplasm] + 0.054154 Phosphatidylethanolamine (dihexadec-9enoyl, n-C16:1) [cytosol] + 0.02106 Phosphatidylethanolamine (dihexadec-9enoyl, n-C16:1) [periplasm] + 0.185265 L-Phenylalanine [cytosol] + 0.000223 Protoheme [cytosol] + 0.221055 L-Proline [cytosol] + 0.000223 Pyridoxal 5'-phosphate [cytosol] + 0.000223 Riboflavin [cytosol] + 0.215792 L-Serine [cytosol] + 0.000223 Siroheme [cytosol] + 0.004338 Sulfate [cytosol] + 0.000223 5,6,7,8-Tetrahydrofolate [cytosol] + 0.000223 Thiamine diphosphate [cytosol] + 0.253687 L-Threonine [cytosol] + 0.056843 L-Tryptophan [cytosol] + 0.137896 L-Tyrosine [cytosol] + 5.5e-05 Undecaprenyl diphosphate [cytosol] + 0.144104 UTP [cytosol] + 0.423162 L-Valine [cytosol] + 0.000341 Zinc [cytosol] => 53.95 ADP [cytosol] + 53.95 H+ [cytosol] + 53.9457 Phosphate [cytosol] + 0.773903 Diphosphate [cytosol]